GCY1, glycerol 2-dehydrogenase (NADP(+)) GCY1 (Saccharomyces cerevisiae S288c)

Lipid-related gene in the LIPID MAPS Proteome Database (LMP007532). Gene ID 854287. UniProt P14065.

Synonyms: -
EC Number: 1.1.1.156
Biophysicochemical Properties: Kinetic parameters: KM=11.3 mM for D,L-glyceraldehyde {ECO:0000269 PubMed:10818358, ECO:0000269 PubMed:11306085, ECO:0000269 PubMed:17140678, ECO:0000269 PubMed:23770562}; KM=0.007 mM for NADPH {ECO:0000269 PubMed:10818358, ECO:0000269 PubMed:11306085, ECO:0000269 PubMed:17140678, ECO:0000269 PubMed:23770562}; KM=0.13 mM for p-nitrobenzaldehyde {ECO:0000269 PubMed:10818358, ECO:0000269 PubMed:11306085, ECO:0000269 PubMed:17140678, ECO:0000269 PubMed:23770562}; KM=5.2 mM for benzaldehyde {ECO:0000269 PubMed:10818358, ECO:0000269 PubMed:11306085, ECO:0000269 PubMed:17140678, ECO:0000269 PubMed:23770562}; KM=8.7 mM for phenylglyoxal {ECO:0000269 PubMed:10818358, ECO:0000269 PubMed:11306085, ECO:0000269 PubMed:17140678, ECO:0000269 PubMed:23770562}; KM=50 mM for acrolein {ECO:0000269 PubMed:10818358, ECO:0000269 PubMed:11306085, ECO:0000269 PubMed:17140678, ECO:0000269 PubMed:23770562}; KM=54 mM for butyraldehyde {ECO:0000269 PubMed:10818358, ECO:0000269 PubMed:11306085, ECO:0000269 PubMed:17140678, ECO:0000269 PubMed:23770562}; KM=0.724 mM for ethyl-4-chloro-3-oxo-butanoate {ECO:0000269 PubMed:10818358, ECO:0000269 PubMed:11306085, ECO:0000269 PubMed:17140678, ECO:0000269 PubMed:23770562}; pH dependence: Optimum pH is 6.5. {ECO:0000269 PubMed:10818358, ECO:0000269 PubMed:11306085, ECO:0000269 PubMed:17140678, ECO:0000269 PubMed:23770562};
Biophysicochemical Properties: Kinetic parameters: KM=11.3 mM for D,L-glyceraldehyde {ECO:0000269 PubMed:10818358, ECO:0000269 PubMed:11306085, ECO:0000269 PubMed:17140678, ECO:0000269 PubMed:23770562}; KM=0.007 mM for NADPH {ECO:0000269 PubMed:10818358, ECO:0000269 PubMed:11306085, ECO:0000269 PubMed:17140678, ECO:0000269 PubMed:23770562}; KM=0.13 mM for p-nitrobenzaldehyde {ECO:0000269 PubMed:10818358, ECO:0000269 PubMed:11306085, ECO:0000269 PubMed:17140678, ECO:0000269 PubMed:23770562}; KM=5.2 mM for benzaldehyde {ECO:0000269 PubMed:10818358, ECO:0000269 PubMed:11306085, ECO:0000269 PubMed:17140678, ECO:0000269 PubMed:23770562}; KM=8.7 mM for phenylglyoxal {ECO:0000269 PubMed:10818358, ECO:0000269 PubMed:11306085, ECO:0000269 PubMed:17140678, ECO:0000269 PubMed:23770562}; KM=50 mM for acrolein {ECO:0000269 PubMed:10818358, ECO:0000269 PubMed:11306085, ECO:0000269 PubMed:17140678, ECO:0000269 PubMed:23770562}; KM=54 mM for butyraldehyde {ECO:0000269 PubMed:10818358, ECO:0000269 PubMed:11306085, ECO:0000269 PubMed:17140678, ECO:0000269 PubMed:23770562}; KM=0.724 mM for ethyl-4-chloro-3-oxo-butanoate {ECO:0000269 PubMed:10818358, ECO:0000269 PubMed:11306085, ECO:0000269 PubMed:17140678, ECO:0000269 PubMed:23770562}; pH dependence: Optimum pH is 6.5. {ECO:0000269 PubMed:10818358, ECO:0000269 PubMed:11306085, ECO:0000269 PubMed:17140678, ECO:0000269 PubMed:23770562};
Catalytic Activity: Glycerol + NADP(+) = glycerone + NADPH. {ECO:0000269 PubMed:10818358, ECO:0000269 PubMed:11306085, ECO:0000269 PubMed:17140678, ECO:0000269 PubMed:23770562}.
Function: Glycerol dehydrogenase involved in glycerol catabolism under microaerobic conditions. Has mRNA binding activity. {ECO:0000269 PubMed:11113971, ECO:0000269 PubMed:15127164, ECO:0000269 PubMed:17140678, ECO:0000269 PubMed:22979944, ECO:0000269 PubMed:23770562, ECO:0000269 PubMed:23896974}.
Induction: Expression is under the control of GAL4 and REB1, and is both positively controlled by galactose and negatively by glucose. Also induced by salt stress and in response to DNA replication stress. {ECO:0000269 PubMed:12536147, ECO:0000269 PubMed:2199324, ECO:0000269 PubMed:22842922, ECO:0000269 PubMed:9038161, ECO:0000269 PubMed:9435793}.
Similarity: Belongs to the aldo/keto reductase family
Similarity: Belongs to the aldo/keto reductase family. {ECO:0000305}.
Subcellular Location: Cytoplasm.
KEGG pathways: Glycerolipid metabolism; Metabolic pathways
GO function: alditol:NADP+ 1-oxidoreductase activity (IDA); aldo-keto reductase (NADP) activity (IDA); glycerol 2-dehydrogenase (NADP+) activity (IEA); glycerol dehydrogenase [NAD(P)+] activity (IMP); mRNA binding (IDA); oxidoreductase activity (IDA)
GO process: arabinose catabolic process (IDA); cellular response to oxidative stress (IGI); D-xylose catabolic process (IDA); glycerol metabolic process (IEA)
GO component: cytoplasm (IEA)
Domains: Aldo/keto reductase; Aldo/keto reductase subgroup; Aldo/keto reductase, conserved site; NADP-dependent oxidoreductase domain